SOX14 (SRY-box transcription factor 14)
Homo sapiens, CollecTRI2

Regulator class: DNA-binding transcription factor
Content: signed links from curated resources and from text mining of abstracts (ExTRI2); counts in brackets are statements of an increase or a decrease

Activated targets (2):
- TP53 (tumor protein p53): ExTRI2 (2 up, 0 down); PMID 28926586
- CDKN1A (cyclin dependent kinase inhibitor 1A): ExTRI2; PMID 28926586

Repressed targets (1):
- SOX1 (SRY-box transcription factor 1): ExTRI2; PMID 24637840

Targets with no sign in the literature, given a positive sign by the database's default rules (2):
- MICAL1 (microtubule associated monooxygenase, calponin and LIM domain containing 1): GEREDB; PMID 19881505
- SOX3 (SRY-box transcription factor 3): ExTRI2; PMID 24637840
